The effects of extracellular CypA and MM284 in experimental BA
Targeting Extracellular Cyclophilins Ameliorates Disease Progression in Experimental Biliary Atresia. Tatiana Iordanskaia, et al. Mol Med. 2015;21(1):657-664. PMC4749494, Figure 5

Schematic representation of the effects of extracellular CypA and MM284 in experimental BA. Extracellular CypA produced by resident liver cells attracts inflammatory cells and stimulates them to produce IL-6. It also activates the SMAD pathway resulting in production of TIMP-4, MMP-7 and other mediators. Question marks denote effects with unknown mechanism.

Automatic matches of the figure's words to Homo sapiens gene names (unchecked): LAP, TGFBR1, SMAD4, TIMP1, TIMP4, MMP7
